beclomethasone 17-monopropionate
Cricetulus griseus, Comparative Toxicogenomics Database, MeSH C065857

Beclomethasone 17-monopropionate affects the localization of protein:
- GSR (PMID 23704983)
